A compound

[Properties]
- Formula: C10H14
- Exact mass: 134.1096
- Mol weight: 134.22

This compound is sec-Butylbenzene.
KEGG compound C14142
Also called: (1-Methylpropyl)benzene; 2-Phenylbutane

[Cross-references]
- CAS: 135-98-8
- PubChem: 7846954
- NIKKAJI: J5.616B
